Nafenopin
Canis lupus familiaris, Comparative Toxicogenomics Database, MeSH D009255

Interactions in context:
- SOD1 protein affects the susceptibility to Nafenopin (PMID 6333936)
